Altered, Chromosome number
Key event 723, AOP-Wiki

Level of organisation: Cellular
Cell type: female germ cell
Component: process abnormal chromosome number (MP:0004023), action increased
Upstream events: Altered, Meiotic chromosome dynamics; Binding, Tubulin
Downstream events: Increase, Aneuploid offspring
Taxa (evidence): mouse (high), Hamster (moderate), Homo sapiens (low)
Life stages: All life stages (moderate)
Sex: Mixed (moderate)

Part of:
- Chemical binding to tubulin in oocytes leading to aneuploid offspring (AOP 106, as key event)

How it works:
This key event describes the presence of an abnormal number of chromosomes in cells (i.e., aneuploidy) that is different from the haploid number or its multiples.

How it is measured or detected:
Aneuploidy (i.e., altered chromosome number) is assessed by standard cytogenetic methods that entail the preparation of meiotic or mitotic metaphases to count the number of chromosomes present. Standard methods for assessment in somatic cells have been described and there are OECD test guidelines for cytogenetic analysis of chromosome abnormalities in somatic cells both in vitro [OECD, 2016a] and in vivo [OECD, 2016b]. Although, the detection of aneuploidy for regulatory purposes is not standardized using these approaches, these methods are routinely used in research studies [Aardema et al, 1998]. Aneugens can be detected using the micronucleus assay [OECD, 2016c,d], but these methods are not specific to aneugens. Integration of centromere-specific probes in micronucleus assays enables assessment of aneugenicity using these approaches [Zijno et al., 1996]. Recently, flow cytometry approaches have been developed that are using multiple endpoints to discriminate aneugens from other classes of chemicals [Bryce et al., 2014].
Methods for handling either single oocytes [Tarkowski, 1966] or multiple oocytes [Mailhes and Yuan, 1987] are available. Metaphases are then analyzed under a microscope to count the number of chromosomes. To improve the accuracy of counting, identification of the centromeres can be done using traditional C-banding [Salamanca and Armendares, 1974], fluorescent DNA immunostaining [Leland et al., 2009] or spectral karyotyping [Márquez et al., 1998]. In these studies, the analyzed endpoint is the chromosome number in either second meiotic metaphases or zygotic metaphases. According to a conservative approach, evidence of aneuploidy induction is provided by a statistically significant increase of hyperhaploid metaphases because it cannot be excluded that some hypohaploid metaphases may result from technical artifacts. However, chromosome nondisjunction is expected to produce equal numbers of hyper- or hypohaploid oocytes. Thus, to estimate the total frequency of aneuploid oocytes induced by this mechanism, the frequency of hyperhaploid metaphases is generally doubled. Even this calculation may lead to an underestimate of the absolute aneugenic effect because mechanisms other than nondisjunction, such as chromosome lagging, may produce an excess of hypohaploidies. Indeed, an excess of colchicine-induced hypohaploid oocytes has been reported [Sugawara and Mikamo, 1980].
The cytogenetic analysis of oocytes can also identify the presence of single chromatids originated because of premature sister chromatid separation (PSCS), which is one of the main mechanisms thought to result in aneuploidy in human oocytes [Angell, 1997]. This is has now been demonstrated in mouse oocytes as well [Yun et al., 2014]. The presence of single chromatids in an otherwise normal oocyte can predispose to the induction of aneuploidy during the second meiotic division. In fact, there is one example of a chemical treatment that did not increase aneuploidy in oocytes, but it did so in zygotes because of the presence of PSCS in oocytes [Mailhes et al., 1997].
Oocytes of several rodent species [reviewed in Mailhes and Marchetti, 2005; Pacchierotti et al., 2007] and human oocytes [Pellestor et al., 2005] have been analyzed for assessing aneuploidy. Aneugenicity can also be measured using a C. elegans screening platform for rapid assessment [Allard et al., 2013]. This methodology fluorescently marks aneuploid eggs and embryos.

Taxonomic applicability:
Aneuploidy has been measured in many cells types of mammals [Aardema et al., 1998; Mailhes and Marchetti, 1994; 2005; Marchetti et al., 2016], model organisms [Allard et al., 2013; Birchler, 2013] and unicellular organisms [Strome and Plon, 2010]. Therefore, this key event is relevant to all eukaryotic organisms.

References:
Aardema MJ, Albertini S, Arni P, Henderson LM, Kirsch-Volders M, Mackay JM, Sarrif AM, Stringer DA, Taalman RD. 1998. Aneuploidy: a report of an ECETOC task force. Mutat Res 410:3-79.
Allard P, Kleinstreuer NC, Knudsen TB, Colaiacovo MP. 2013. A C. elegans screening platform for the rapid assessment of chemical disruption of germline function. Environ Health Perspect 121:717-724.
Angell R. 1997. First-meiotic-division non-disjunction in human oocytes. Am J Hum Genet 61:23-32.
Birchler JA. 2013. Aneuploidy in plants and flies: the origin of studies of genomic imbalance. Semin Cell Dev Biol 24:315-319.
Bryce SM, Bemis JC, Mereness JA, Spellman RA, Moss J, Dickinson D, Schuler MJ, Dertinger SD. 2014. Interpreting in vitro micronucleus positive results: simple biomarker matrix discriminates clastogens, aneugens, and misleading positive agents. Environ Mol Mutagen 55:542-555.
Leland S, Nagarajan P, Polyzos A, Thomas S, Samaan G, Donnell R, Marchetti F, Venkatachalam S. 2009. Heterozygosity for a Bub1 mutation causes female-specific germ cell aneuploidy in mice. Proc Natl Acad Sci USA 106:12776-12781.
Mailhes JB, Yuan ZP. 1987. Cytogenetic technique for mouse metaphase II oocytes. Gamete Res 18:77-83.
Mailhes JB, Marchetti F. 1994. Chemically-induced aneuploidy in mammalian oocytes. Mutat Res 320:87-111.
Mailhes JB, Marchetti F. 2005. Mechanisms and chemically-induced aneuploidy in rodent germ cells. Cytogenet Genome Research 111:384-391.
Mailhe JB, Young D, London SN. 1997. 1,2-Propanediol-induced premature centromere separation in mouse oocytes and aneuploidy in one-cell zygotes. Biol Reprod 57:92-98.
Marchetti F, Massarotti A, Yauk CL, Pacchierotti F, Russo A. 2016. The adverse outcome pathway (AOP) for chemical binding to tubulin in oocytes leading to aneuploid offspring. Environ Mol Mutagen 57:87-113.
Márquez C, Cohen J, Munné S. 1998. Chromosome identification in human oocytes and polar bodies by spectral karyotyping. Cytogenet Cell Genet 81:254-258.
Mulla W, Zhu J, Li R. 2014. Yeast: a simple model system to study complex phenomena of aneuploidy. FEMS Microbiol Rev 38:201-212.
OECD. 2016a. Test No. 473: In Vitro Mammalian Chromosomal Aberration Test, OECD Publishing, Paris. http://dx.doi.org/10.1787/9789264264649-en.
OECD. 2016b. Test No. 475: Mammalian Bone Marrow Chromosomal Aberration Test, OECD Publishing, Paris. http://dx.doi.org/10.1787/9789264264786-en.
OECD. 2016c. Test No. 474: Mammalian Erythrocyte Micronucleus Test, OECD Publishing, Paris. http://dx.doi.org/10.1787/9789264264762-en.
OECD. 2016d. Test No. 487: In Vitro Mammalian Cell Micronucleus Test, OECD Publishing, Paris. http://dx.doi.org/10.1787/9789264264861-en.
Pacchierotti F, Adler ID, Eichenlaub-Ritter U, Mailhes JB. 2007. Gender effects on the incidence of aneuploidy in mammalian germ cells. Environ Res 104:46-69.
Pellestor F, Anahory T, Hamamah S. 2005. The chromosomal analysis of human oocytes. An overview of established procedures. Human Reprod Update 11:15-32.
Salamanca F, Armendares S. 1974. C bands in human metaphase chromosomes treated by barium hydroxide. Ann Genet 17:135-136.
Strome ED, Plon SE. 2010. Utilizing Saccharomyces cerevisiae to identify aneuploidy and cancer susceptibility genes. Methods Mol Biol 653:73-85.
Sugawara S, Mikamo K. 1980. An experimental approach to the analysis of mechanisms of meiotic nondisjunction and anaphase lagging in primary oocytes. Cytogenet Cell Genet 28:251-264.
Tarkowski AK. 1966. An Air-Drying Method for Chromosome Preparations from Mouse Eggs. Cytogenetic and Genome Research 5:394-400.
Yun Y, Lane SI, Jones KT. 2014. Premature dyad separation in meiosis II is the major segregation error with maternal age in mouse oocytes. Development 141:199-208.
Zijno A, Marcon F, Leopardi P, Crebelli R. 1996. Analysis of chromosome segregation in cytokinesis-blocked human lymphocytes: non-disjunction is the prevalent damage resulting from low dose exposure to spindle poisons. Mutagenesis. 1996 Jul;11(4):335-40